Type: phenotype
Organism: Homo sapiens

Curated causal relations that act on it:
- F-actin_assembly (phenotype) up-regulates [this phenotype] (indirect).
  Evidence (PMID 39000072; Homo sapiens): The signaling for the regulation of macropinocytosis normally starts with the activation of RAS protein by macropinocytic stimulators, which in turn initiate signaling cascades involving RAC1 and phosphatidylinositol kinases and their downstream effectors or product that lead to actin cytoskeleton remodeling for plasma membrane ruffle and macropinocytic cup formation. Macropinosomes are further matured by regulation of the small GTPases RAC1 and CDC42 as well as phosphatidylinositol lipids, and matured macropinosomes undergo recycling or degradation processes.
- PIP3 (small molecule) up-regulates [this phenotype] (indirect).
  Evidence (PMID 29572236; Homo sapiens, prostate cancer cell line): PIP3 produced by type I PI3Ks is required for macropinosome closure; in some cell types, PIP3 is also required for membrane ruffling

Regulated entity: Macropinosomes formation
Identifier: SIGNOR-PH227